# dATP:D-glucosamine 6-phosphotransferase
KEGG reaction R01965

## Equation
dATP + D-Glucosamine <=> dADP + D-Glucosamine 6-phosphate

## Compounds
* dATP (C00131, C10H16N5O12P3)
* dADP (C00206, C10H15N5O9P2)
* D-Glucosamine (C00329, C6H13NO5)
* D-Glucosamine 6-phosphate (C00352, C6H14NO8P)

## Substrate-product pairs
* dATP / dADP (RC00002)
* D-Glucosamine / D-Glucosamine 6-phosphate (RC00017)

## Enzymes
* hexokinase (EC 2.7.1.1)
